EC 1.11.1.5: cytochrome-c peroxidase (BRENDA) (part 6 of 6)
Reaction: 2 ferrocytochrome c + H2O2 = 2 ferricytochrome c + 2 H2O

Cloning:
- expressed in Escherichia coli JM109 (DE3) cells; Pseudomonas aeruginosa [Echalier 2008, Hsiao 2007]
- expressed in Escherichia coli strain BL21(DE3); Saccharomyces cerevisiae [Pearl 2007]
- expression in Escherichia coli; Rhodobacter capsulatus, Neisseria gonorrhoeae, Pseudomonas aeruginosa, Saccharomyces cerevisiae, Geobacter sulfurreducens, Nitrosomonas europaea, Shewanella oneidensis [De Smet 2002, Turner 2003, Lee 2007, Hays Putnam 2009, Pipirou 2009, Foshay 2009, Volkov 2009, Hoffmann 2009, Frato 2016]
- expression in Escherichia coli JM109(DE3) with pETCCP coexpressed with pEC86; Pseudomonas aeruginosa [Becker 2009]
- expression of maltose-binding-protein-fusion and tag-free CcP in Escherichia coli strain JM 109, the presence of the MBP tag affects the availability of certain binding sites, expression of His-tagged wild-type and mutant enzymes in Escherichia coli strain BL21(DE3); Shewanella oneidensis [Pulcu 2012]
- expression of V197C/C128A mutant in Escherichia coli; Saccharomyces cerevisiae [Guo 2004]
- expression of wild-type and mutant enzymes in Escherichia coli strain BL21(DE3); Saccharomyces cerevisiae [Bidwai 2013]
- functional expression of deuterated and soluble His-tagged Ccp in Escherichia coli strain BL21(DE3). Introduction of a His-tag at either protein terminus dramatically increases its solubility, allowing preparation of concentrated, stable CcP samples. The engineered His tags neither perturb the structure of the enzyme nor alter the heme environment or its reactivity toward known ligands; Saccharomyces cerevisiae [Volkov 2013]
- gene ccpA, expression of His-tagged CcpA in Escherichia coli strain AS457; Shewanella oneidensis [Schuetz 2011]
- gene macA, expression as N-terminally Strep-tagged protein in Escherichia coli strain BL21(DE3); Geobacter sulfurreducens [Seidel 2012]
- mutants expressed in Escherichia coli; Pseudomonas aeruginosa [Lee 2007]
- overexpression in Escherichia coli; Rhodobacter capsulatus [De Smet 2001]
- overexpression in Escherichia coli in deuterated medium; Saccharomyces cerevisiae [Savenkova 2001]
- overexpression of modified enzyme in Escherichia coli; Saccharomyces cerevisiae [Musah 1997, Vitello 1993]
- recombinant expression of wild-type and mutant enzymes; Saccharomyces cerevisiae [Erman 2013]

Purification:
- chromatography; Geobacter sulfurreducens [Hoffmann 2009]
- four-step purification protocol; Marinobacter nauticus [Dias 2004]
- gel filtration and ion exchange chromatography; Pseudomonas stutzeri [Timoteo 2003]
- high-purity V197C/C128A mutant is obtained after an anion-exchange chromatography and gel filtration; Saccharomyces cerevisiae [Guo 2004]
- inner membrane proteins solubilized in sarkosyl solution and precipitated with ethanol are purified by affinity chromatography; Neisseria gonorrhoeae [Turner 2003]
- native enzyme partially by preparation of mitochondria; Saccharomyces cerevisiae [Martins 2013]
- partially purified; Fasciola hepatica [Campos 1999]
- precipitation, DEAE-Sepharose followed by S-100 size exclusion chromatography; Pseudomonas aeruginosa [Becker 2009]
- purified to homogeneity; Rhodobacter capsulatus [De Smet 2002]
- purified to homogeneity in three steps; Paracoccus denitrificans [Echalier 2004]
- recombinant His-tagged CcpA from Escherichia coli strain AS457; Shewanella oneidensis [Schuetz 2011]
- recombinant His-tagged wild-type and mutant enzymes from Escherichia coli strain BL21(DE3) by nickel affinity chromatography; Shewanella oneidensis [Pulcu 2012]
- recombinant N-terminally Strep-tagged protein from Escherichia coli strain BL21(DE3) by streptactin affinity chromatography and gel filtration; Geobacter sulfurreducens [Seidel 2012]
- recombinant soluble His-tagged Ccp from Escherichia coli strain BL21(DE3) by immobilized metal affinity chromatography and gel filtration; Saccharomyces cerevisiae [Volkov 2013]
- recombinant wild-type and mutant enzymes from Escherichia coli strain BL21(DE3) by anion exchange chromatography and dialysis; Saccharomyces cerevisiae [Bidwai 2013]
- S-Sepharose column chromatography and Superdex-75 gel filtration; Pseudomonas aeruginosa [Echalier 2008]

Renaturation:
- complete suppression of enzyme activity by niric oxide. Nitrosyl complexes of cytochrome c produced during inhibition are sensitive to laser irradiation and are photolyzed during irradiation. Decomposition leads to partial restoration of enzyme activity. nitric oxide and laser irradiation may serve as instruments for regulating the peroxidase activity of cytochrome c and, probably, apoptosis; Bos taurus [Osipov 2006]
- mixed-monolayer protected colloids selectively interact with enzyme and cytochrome c based upon charge complementarity. Surface-functionalized colloids with gold cores and thiolates terminating in trimethyl-amine bind reversibly and proteins retain their native structure. Binding is reversed by high ionic strength; Saccharomyces cerevisiae [Bayraktar 2006]
- reconstitution of holoenzyme; Saccharomyces cerevisiae [Yonetani 1967]

Application:
- biotechnology (cytochrome c peroxidase as a platform to develop specific peroxygenation catalysts); Saccharomyces cerevisiae [Erman 2013]

Names used:
- BCcP; Pseudomonas aeruginosa [Becker 2009]
- CCP; Marinobacter nauticus, Nitrosomonas europaea, Pseudomonas aeruginosa, Saccharomyces cerevisiae, Paracoccus pantotrophus, Campylobacter jejuni, Escherichia coli, Paracoccidioides brasiliensis, Leishmania major, Shewanella oneidensis, Zymomonas mobilis [Alves 1999, Shimizu 2001, Samyn 1995, Pearl 2007, Echalier 2008, Pearl 2008, Pauleta 2008, Bingham-Ramos 2008, Metcalfe 2008, de Sousa 2007, Paes de Sousa 2008, Hsiao 2007, Partridge 2007, Dantas 2008, Hays Putnam 2009, Pipirou 2009, Foshay 2009, Volkov 2009, Meharenna 2010, Jasion 2012a, Pulcu 2012, Volkov 2013, Bidwai 2013, Erman 2013, Charoensuk 2011]
- CCP; further papers [Field 2017, Wolf 2018]
- CCP1; Saccharomyces cerevisiae, Candida albicans [Dabir 2007, Martins 2013, Shin 2017, van Son 2020, Fujimaru 2021]
- CcpA; Shewanella oneidensis [Schuetz 2011]
- CcpA (bacterial di-heme cytochrome c peroxidase); Geobacter sulfurreducens [Hoffmann 2009]
- Cjj0382 (putative cytochrome c peroxidase); Campylobacter jejuni [Bingham-Ramos 2008]
- CytC; Zymomonas mobilis [Charoensuk 2011]
- cytochrome c iso-1; Saccharomyces cerevisiae [Schilder 2014]
- cytochrome c peroxidase; Pseudomonas aeruginosa, Escherichia coli, Saccharomyces cerevisiae, Paracoccus pantotrophus, Geobacter sulfurreducens, Leishmania major, Shewanella oneidensis, Zymomonas mobilis [Lee 2007, Baron 2007, Echalier 2008, Pearl 2008, Pauleta 2008, Dabir 2007, Metcalfe 2008, de Sousa 2007, Paes de Sousa 2008, Hsiao 2007, Partridge 2007, Murphy 2008, Hays Putnam 2009, Pipirou 2009, Foshay 2009, Becker 2009, Volkov 2009, Hoffmann 2009, Jasion 2012a, Pulcu 2012, Volkov 2013, Bidwai 2013, Erman 2013, DiCarlo 2011, Charoensuk 2011]
- di-heme cytochrome c peroxidase; Paracoccus pantotrophus [Echalier 2006]
- diheme cytochrome c peroxidase; Nitrosomonas europaea, Shewanella oneidensis [Elliott 2007, Schuetz 2011, Pulcu 2012]
- diheme cytochrome c5 peroxidase CcpA; Nitrosomonas europaea, Shewanella oneidensis [Frato 2016]
- DocA (putative cytochrome c peroxidase); Campylobacter jejuni [Bingham-Ramos 2008]
- LmP; Leishmania major [Jasion 2012a, Jasion 2012b]
- MacA; Geobacter sulfurreducens [Seidel 2012]
- Psa CcP; Pseudomonas aeruginosa [Becker 2009]

Organism:
- aerobically grown; Saccharomyces pastorianus, Saccharomyces cerevisiae [Yonetani 1966b, Azzi 1982, Edwards 1984, Finzel 1984]

References:
[Yonetani 1966b] Yonetani, T.; Ohnishi, T. Cytochrome c peroxidase, a mitochondrial enzyme of yeast (1966), J. Biol. Chem., 241, 2983-2984.
[Yonetani 1967] Yonetani, T. Studies on cytochrome c peroxidase. X. Crystalline apo-and reconstituted holoenzymes (1967), J. Biol. Chem., 242, 5008-5013.
[Azzi 1982] Azzi, A.; Bill, K.; Broger, C. Affinity chromatography purification of cytochrome c binding enzymes (1982), Proc. Natl. Acad. Sci. USA, 79, 2447-2450.
[Edwards 1984] Edwards, S.L.; Poulos, T.L.; Kraut, J. The crystal structure of fluoride-inhibited cytochrome c peroxidase (1984), J. Biol. Chem., 259, 12984-12988.
[Finzel 1984] Finzel, B.C.; Poulos, T.L.; Kraut, J. Crystal structure of yeast cytochrome c peroxidase refined at 1.7-A resolution (1984), J. Biol. Chem., 259, 13027-13036.
[Campos 1999] Campos, E.G.; Hermes-Lima, M.; Smith, J.M.; Prichard, R.K. Characterisation of Fasciola hepatica cytochrome c peroxidase as an enzyme with potential antioxidant activity in vitro (1999), Int. J. Parasitol., 29, 655-662.
[Musah 1997] Musah, R.A.; Goodin, D.B. Introduction of novel substrate oxidation into cytochrome c peroxidase by cavity complementation: Oxidation of 2-aminothiazole and covalent modification of the enzyme (1997), Biochemistry, 36, 11665-11674.
[Vitello 1993] Vitello, L.B.; Erman, J.E.; Miller, M.A.; Wang, J.; Kraut, J. Effect of arginine-48 replacement on the reaction between cytochrome c peroxidase and hydrogen peroxide (1993), Biochemistry, 32, 9807-9818.
[Alves 1999] Alves, T.; Besson, S.; Duarte, L.C.; Pettigrew, G.W.; Girio, F.M.F.; Devreese, B.; Vandenberghe, I.; Van Beeumen, J.; Fauque, G.; Moura, I. A cytochrome c peroxidase from Pseudomonas nautica 617 active at high ionic strength: expression, purification and characterization (1999), Biochim. Biophys. Acta, 1434, 248-259.
[De Smet 2001] De Smet, L.; Pettigrew, G.W.; Van Beeumen, J.J. Cloning, overproduction and characterization of cytochrome c peroxidase from the purple phototrophic bacterium Rhodobacter capsulatus (2001), Eur. J. Biochem., 268, 6559-6568.
[Savenkova 2001] Savenkova, M.I.; Satterlee, J.D.; Erman, J.E.; Siems, W.F.; Helms, G.L. Expression, purification, characterization, and NMR studies of highly deuterated recombinant cytochrome c peroxidase (2001), Biochemistry, 40, 12123-12131.
[De Smet 2002] De Smet, L.; Leys, D.; Van Beeumen, J.J. Crystallization and preliminary X-ray diffraction analysis of cytochrome c peroxidase from the purple phototrophic bacterium Rhodobacter capsulatus (2002), Acta Crystallogr. Sect. D, 58, 522-523.
[Echalier 2004] Echalier, A.; Goodhew, C.F.; Pettigrew, G.W.; Fulop, V. Crystallization and preliminary X-ray diffraction analysis of a dihaem cytochrome c peroxidase from Paracoccus denitrificans (2004), Acta Crystallogr. Sect. D, 60, 331-333.
[Turner 2003] Turner, S.; Reid, E.; Smith, H.; Cole, J. A novel cytochrome c peroxidase from Neisseria gonorrhoeae: a lipoprotein from a Gram-negative bacterium (2003), Biochem. J., 373, 865-873.
[Timoteo 2003] Timoteo, C.G.; Tavares, P.; Goodhew, C.F.; Duarte, L.C.; Jumel, K.; Girio, F.M.; Harding, S.; Pettigrew, G.W.; Moura, I. Ca2+ and the bacterial peroxidases: the cytochrome c peroxidase from Pseudomonas stutzeri (2003), J. Biol. Inorg. Chem., 8, 29-37.
[Guo 2004] Guo, M.; Bhaskar, B.; Li, H.; Barrows, T.P.; Poulos, T.L. Crystal structure and characterization of a cytochrome c peroxidase-cytochrome c site-specific cross-link (2004), Proc. Natl. Acad. Sci. USA, 101, 5940-5945.
[Dias 2004] Dias, J.M.; Alves, T.; Bonifacio, C.; Pereira, A.S.; Trincao, J.; Bourgeois, D.; Moura, I.; Romao, M.J. Structural basis for the mechanism of Ca(2+) activation of the di-heme cytochrome c peroxidase from Pseudomonas nautica 617 (2004), Structure, 12, 961-973.
[Shimizu 2001] Shimizu, H.; Schuller, D.J.; Lanzilotta, W.N.; Sundaramoorthy, M.; Arciero, D.M.; Hooper, A.B.; Poulos, T.L. Crystal structure of Nitrosomonas europaea cytochrome c peroxidase and the structural basis for ligand switching in bacterial di-heme peroxidases (2001), Biochemistry, 40, 13483-13490.
[Samyn 1995] Samyn, B.; Van Craenenbroeck, K.; De Smet, L.; Vandenberghe, I.; Pettigrew, G.; Van Beeumen, J. A reinvestigation of the covalent structure of Pseudomonas aeruginosa cytochrome c peroxidase (1995), FEBS Lett., 377, 145-149.
[Osipov 2006] Osipov, A.N.; Stepanov, G.O.; Vladimirov, Y.A.; Kozlov, A.V.; Kagan, V.E. Regulation of cytochrome C peroxidase activity by nitric oxide and laser irradiation (2006), Biochemistry (Moscow), 71, 1128-1132.
[Bayraktar 2006] Bayraktar, H.; Ghosh, P.S.; Rotello, V.M.; Knapp, M.J. Disruption of protein-protein interactions using nanoparticles: inhibition of cytochrome c peroxidase (2006), Chem. Commun. (Camb. ), 2006, 1390-1392.
[Elliott 2007] Elliott, S.J.; Bradley, A.L.; Arciero, D.M.; Hooper, A.B. Protonation and inhibition of Nitrosomonas europaea cytochrome c peroxidase observed with protein film voltammetry (2007), J. Inorg. Biochem., 101, 173-179.
[Echalier 2006] Echalier, A.; Goodhew, C.F.; Pettigrew, G.W.; Fueloep, V. Activation and catalysis of the di-heme cytochrome c peroxidase from Paracoccus pantotrophus (2006), Structure, 14, 107-117.
[Lee 2007] Lee, Y.; Boycheva, S.; Brittain, T.; Boyd, P.D. Intramolecular electron transfer in the dihaem cytochrome c peroxidase of Pseudomonas aeruginosa (2007), Chembiochem, 8, 1440-1446.
[Baron 2007] Baron, R.; McCammon, J.A. Dynamics, hydration, and motional averaging of a loop-gated artificial protein cavity: the W191G mutant of cytochrome c peroxidase in water as revealed by molecular dynamics simulations (2007), Biochemistry, 46, 10629-10642.
[Pearl 2007] Pearl, N.M.; Jacobson, T.; Arisa, M.; Vitello, L.B.; Erman, J.E. Effect of single-site charge-reversal mutations on the catalytic properties of yeast cytochrome c peroxidase: mutations near the high-affinity cytochrome c binding site (2007), Biochemistry, 46, 8263-8272.
[Echalier 2008] Echalier, A.; Brittain, T.; Wright, J.; Boycheva, S.; Mortuza, G.B.; Fueloep, V.; Watmough, N.J. Redox-linked structural changes associated with the formation of a catalytically competent form of the diheme cytochrome c peroxidase from Pseudomonas aeruginosa (2008), Biochemistry, 47, 1947-1956.
[Pearl 2008] Pearl, N.M.; Jacobson, T.; Meyen, C.; Clementz, A.G.; Ok, E.Y.; Choi, E.; Wilson, K.; Vitello, L.B.; Erman, J.E. Effect of single-site charge-reversal mutations on the catalytic properties of yeast cytochrome c peroxidase: evidence for a single, catalytically active, cytochrome c binding domain (2008), Biochemistry, 47, 2766-2775.
[Pauleta 2008] Pauleta, S.R.; Lu, Y.; Goodhew, C.F.; Moura, I.; Pettigrew, G.W.; Shelnutt, J.A. Calcium-dependent heme structure in the reduced forms of the bacterial cytochrome c peroxidase from Paracoccus pantotrophus (2008), Biochemistry, 47, 5841-5850.
[Dabir 2007] Dabir, D.V.; Leverich, E.P.; Kim, S.K.; Tsai, F.D.; Hirasawa, M.; Knaff, D.B.; Koehler, C.M. A role for cytochrome c and cytochrome c peroxidase in electron shuttling from Erv1 (2007), EMBO J., 26, 4801-4811.
[Bingham-Ramos 2008] Bingham-Ramos, L.K.; Hendrixson, D.R. Characterization of two putative cytochrome c peroxidases of Campylobacter jejuni involved in promoting commensal colonization of poultry (2008), Infect. Immun., 76, 1105-1114.
[Metcalfe 2008] Metcalfe, C.; Macdonald, I.K.; Murphy, E.J.; Brown, K.A.; Raven, E.L.; Moody, P.C. The tuberculosis prodrug isoniazid bound to activating peroxidases (2008), J. Biol. Chem., 283, 6193-6200.
[de Sousa 2007] de Sousa, P.M.; Pauleta, S.R.; Goncalves, M.L.; Pettigrew, G.W.; Moura, I.; Dos Santos, M.M.; Moura, J.J. Mediated catalysis of Paracoccus pantotrophus cytochrome c peroxidase by P. pantotrophus pseudoazurin: kinetics of intermolecular electron transfer (2007), J. Biol. Inorg. Chem., 12, 691-698.
[Paes de Sousa 2008] Paes de Sousa, P.M.; Pauleta, S.R.; Rodrigues, D.; Simoes Goncalves, M.L.; Pettigrew, G.W.; Moura, I.; Moura, J.J.; Correia Dos Santos, M.M. Benefits of membrane electrodes in the electrochemistry of metalloproteins: mediated catalysis of Paracoccus pantotrophus cytochrome c peroxidase by horse cytochrome c: a case study (2008), J. Biol. Inorg. Chem., 13, 779-787.
[Hsiao 2007] Hsiao, H.C.; Boycheva, S.; Watmough, N.J.; Brittain, T. Activation of the cytochrome c peroxidase of Pseudomonas aeruginosa. The role of a heme-linked protein loop: a mutagenesis study (2007), J. Inorg. Biochem., 101, 1133-1139.
[Partridge 2007] Partridge, J.D.; Poole, R.K.; Green, J. The Escherichia coli yhjA gene, encoding a predicted cytochrome c peroxidase, is regulated by FNR and OxyR (2007), Microbiology, 153, 1499-1507.
[Dantas 2008] Dantas, A.S.; Andrade, R.V.; de Carvalho, M.J.; Felipe, M.S.; Campos, E.G. Oxidative stress response in Paracoccidioides brasiliensis: assessing catalase and cytochrome c peroxidase (2008), Mycol. Res., 112, 747-756.
[Murphy 2008] Murphy, E.J.; Metcalfe, C.L.; Basran, J.; Moody, P.C.; Raven, E.L. Engineering the substrate specificity and reactivity of a heme protein: creation of an ascorbate binding site in cytochrome c peroxidase (2008), Biochemistry, 47, 13933-13941.
[Hays Putnam 2009] Hays Putnam, A.M.; Lee, Y.T.; Goodin, D.B. Replacement of an electron transfer pathway in cytochrome c peroxidase with a surrogate peptide (2009), Biochemistry, 48, 1-3.
[Pipirou 2009] Pipirou, Z.; Guallar, V.; Basran, J.; Metcalfe, C.L.; Murphy, E.J.; Bottrill, A.R.; Mistry, S.C.; Raven, E.L. Peroxide-dependent formation of a covalent link between Trp51 and the heme in cytochrome c peroxidase (2009), Biochemistry, 48, 3593-3599.
[Foshay 2009] Foshay, M.C.; Vitello, L.B.; Erman, J.E. Relocation of the distal histidine in cytochrome c peroxidase: properties of CcP(W51H), CcP(W51H/H52W), and CcP(W51H/H52L) (2009), Biochemistry, 48, 5417-5425.
[Becker 2009] Becker, C.F.; Watmough, N.J.; Elliott, S.J. Electrochemical evidence for multiple peroxidatic heme states of the diheme cytochrome c peroxidase of Pseudomonas aeruginosa (2009), Biochemistry, 48, 87-95.
[Volkov 2009] Volkov, A.N.; Bashir, Q.; Worrall, J.A.; Ubbink, M. Binding hot spot in the weak protein complex of physiological redox partners yeast cytochrome C and cytochrome C peroxidase (2009), J. Mol. Biol., 385, 1003-1013.
[Hoffmann 2009] Hoffmann, M.; Seidel, J.; Einsle, O. CcpA from Geobacter sulfurreducens is a basic di-heme cytochrome c peroxidase (2009), J. Mol. Biol., 393, 951-965.
[Meharenna 2010] Meharenna, Y.T.; Doukov, T.; Li, H.; Soltis, S.M.; Poulos, T.L. Crystallographic and single-crystal spectral analysis of the peroxidase ferryl intermediate (2010), Biochemistry, 49, 2984-2986.
[Schuetz 2011] Schuetz, B.; Seidel, J.; Sturm, G.; Einsle, O.; Gescher, J. Investigation of the electron transport chain to and the catalytic activity of the diheme cytochrome c peroxidase CcpA of Shewanella oneidensis (2011), Appl. Environ. Microbiol., 77, 6172-6180.
[Jasion 2012a] Jasion, V.S.; Poulos, T.L. Leishmania major peroxidase is a cytochrome c peroxidase (2012), Biochemistry, 51, 2453-2460.
[Seidel 2012] Seidel, J.; Hoffmann, M.; Ellis, K.E.; Seidel, A.; Spatzal, T.; Gerhardt, S.; Elliott, S.J.; Einsle, O. MacA is a second cytochrome c peroxidase of Geobacter sulfurreducens (2012), Biochemistry, 51, 2747-2756.
[Pulcu 2012] Pulcu, G.S.; Frato, K.E.; Gupta, R.; Hsu, H.R.; Levine, G.A.; Hendrich, M.P.; Elliott, S.J. The diheme cytochrome c peroxidase from Shewanella oneidensis requires reductive activation (2012), Biochemistry, 51, 974-985.
[Volkov 2013] Volkov, A.N.; Wohlkonig, A.; Soror, S.H.; van Nuland, N.A. Expression, purification, characterization, and solution nuclear magnetic resonance study of highly deuterated yeast cytochrome C peroxidase with enhanced solubility (2013), Biochemistry, 52, 2165-2175.
[Bidwai 2013] Bidwai, A.K.; Meyen, C.; Kilheeney, H.; Wroblewski, D.; Vitello, L.B.; Erman, J.E. Apolar distal pocket mutants of yeast cytochrome c peroxidase: hydrogen peroxide reactivity and cyanide binding of the TriAla, TriVal, and TriLeu variants (2013), Biochim. Biophys. Acta, 1834, 137-148.
[Erman 2013] Erman, J.E.; Kilheeney, H.; Bidwai, A.K.; Ayala, C.E.; Vitello, L.B. Peroxygenase activity of cytochrome c peroxidase and three apolar distal heme pocket mutants: hydroxylation of 1-methoxynaphthalene (2013), BMC Biochem., 14, 19.
[Martins 2013] Martins, D.; Kathiresan, M.; English, A.M. Cytochrome c peroxidase is a mitochondrial heme-based H2O2 sensor that modulates antioxidant defense (2013), Free Radic. Biol. Med., 65C, 541-551.
[DiCarlo 2011] DiCarlo, C.M.; Vitello, L.B.; Erman, J.E. Reduction potential of yeast cytochrome c peroxidase and three distal histidine mutants: dependence on pH (2011), J. Inorg. Biochem., 105, 532-537.
[Charoensuk 2011] Charoensuk, K.; Irie, A.; Lertwattanasakul, N.; Sootsuwan, K.; Thanonkeo, P.; Yamada, M. Physiological importance of cytochrome c peroxidase in ethanologenic thermotolerant Zymomonas mobilis (2011), J. Mol. Microbiol. Biotechnol., 20, 70-82.
[Jasion 2012b] Jasion, V.S.; Doukov, T.; Pineda, S.H.; Li, H.; Poulos, T.L. Crystal structure of the Leishmania major peroxidase-cytochrome c complex (2012), Proc. Natl. Acad. Sci. USA, 109, 18390-18394.
[Frato 2016] Frato, K.E.; Walsh, K.A.; Elliott, S.J. Functionally distinct bacterial cytochrome c peroxidases proceed through a common (electro)catalytic intermediate (2016), Biochemistry, 55, 125-132 .
[Field 2017] Field, M.J.; Bains, R.K.; Warren, J.J. Using an artificial tryptophan "wire" in cytochrome c peroxidase for oxidation of organic substrates (2017), Dalton Trans., 46, 11078-11083 .
[Schilder 2014] Schilder, J.; Loehr, F.; Schwalbe, H.; Ubbink, M. The cytochrome c peroxidase and cytochrome c encounter complex the other side of the story (2014), FEBS Lett., 588, 1873-1878 .
[Shin 2017] Shin, Y.; Lee, S.; Ku, M.; Kwak, M.K.; Kang, S.O. Cytochrome c peroxidase regulates intracellular reactive oxygen species and methylglyoxal via enzyme activities of erythroascorbate peroxidase and glutathione-related enzymes in Candida albicans (2017), Int. J. Biochem. Cell Biol., 92, 183-201 .
[Wolf 2018] Wolf, M.W.; Rizzolo, K.; Elliott, S.J.; Lehnert, N. Resonance Raman, electron paramagnetic resonance, and magnetic circular dichroism spectroscopic investigation of diheme cytochrome c peroxidases from Nitrosomonas europaea and Shewanella oneidensis (2018), Biochemistry, 57, 6416-6433 .
[van Son 2020] van Son, M.; Schilder, J.T.; Di Savino, A.; Blok, A.; Ubbink, M.; Huber, M. The transient complex of cytochrome c and cytochrome c peroxidase insights into the encounter complex from multifrequency EPR and NMR spectroscopy (2020), Chemphyschem, 21, 1060-1069 .
[Fujimaru 2021] Fujimaru, Y.; Kusaba, Y.; Zhang, N.; Dai, H.; Yamamoto, Y.; Takasaki, M.; Kakeshita, T.; Kitagaki, H. Extra copy of the mitochondrial cytochrome-c peroxidase gene confers a pyruvate-underproducing characteristic of sake yeast through respiratory metabolism (2021), J. Biosci. Bioeng., 131, 640-646 .